a cis,cis-delta19,31-3-hydroxyC50:2-[acp] (cpd28413) in ModelSEED biochemistry

formula C64H120N3O10PR2S, charge 0; SMILES *[NH2+][C@@H](COP(=O)([O-])OCC(C)(C)[C@@H](O)C(=O)NCCC(=O)NCCSC(=O)C[C@H](O)CCCCCCCCCCCCCCC/C=C\CCCCCCCCCC/C=C\CCCCCCCCCCCCCCCCCC)C(*)=O

Synonyms: cis-cis-D19-31-3-hydroxyC50-2-ACPs

MetaCyc cis-cis-D19-31-3-hydroxyC50-2-ACPs

Formed in:
- NADPH + H+ + a cis,cis-delta19,31-3-oxo-C50:2-[acp] <=> NADP + a cis,cis-delta19,31-3-hydroxyC50:2-[acp] (rxn26723, EC 1.1.1.100)
Consumed in:
- a cis,cis-delta19,31-3-hydroxyC50:2-[acp] <=> H2O + a trans-delta2-cis,cis-delta19,31-C50:3-[acp] (rxn26533)